Reaction: D-mannonate (MNXM1045) + NAD(+) (MNXM8) = NADH (MNXM10) + D-mannopyranuronic acid (MNXM1105766)
Mass and charge balanced.
Compounds:
- D-mannonate (MNXM1045; chebi:17767), C6H11O7, charge -1, SMILES O=C([O-])[C@@H](O)[C@@H](O)[C@H](O)[C@H](O)CO
- NAD(+) (MNXM8; chebi:57540), C21H26N7O14P2, charge -1, SMILES NC(=O)C1=CC=C[N+]([C@@H]2O[C@H](COP(=O)([O-])OP(=O)([O-])OC[C@H]3O[C@@H](N4C=NC5=C4N=CN=C5N)[C@H](O)[C@@H]3O)[C@@H](O)[C@H]2O)=C1
- NADH (MNXM10; chebi:57945), C21H27N7O14P2, charge -2, SMILES NC(=O)C1=CN([C@@H]2O[C@H](COP(=O)([O-])OP(=O)([O-])OC[C@H]3O[C@@H](N4C=NC5=C4N=CN=C5N)[C@H](O)[C@@H]3O)[C@@H](O)[C@H]2O)C=CC1
- D-mannopyranuronic acid (MNXM1105766; chebi:79047), C6H10O7, charge 0, SMILES O=C(O)[C@H]1OC(O)[C@@H](O)[C@@H](O)[C@@H]1O

The same reaction in each source database:
- KEGG: D-Mannonate + NAD+ <=> D-Mannuronate + NADH + H+
- ModelSEED: NAD + D-Mannonate = NADH + H+ + D-Mannuronate

Names: D-mannonate:NAD+ 6-oxidoreductase; D-Mannonate:NAD+ 6-oxidoreductase; D-mannonate:NAD(P)+ 6-oxidoreductase; D-mannonate:nicotinamide adenine dinucleotide (phosphate oxidoreductase (D-mannuronate-forming)); R02455; mannonate (nicotinamide adenine dinucleotide (phosphate))dehydrogenase; mannonate dehydrogenase; mannonate dehydrogenase (NAD(P)+); mannuronate reductase
EC numbers: 1.1.1.131 (mannuronate reductase)
Source identifiers: KEGG R02455, ModelSEED rxn01776
MetaNetX MNXR107518
